Pathway figure: UVR8-mediated light signaling pathway in Arabidopsis
Paper: How Does Photoreceptor UVR8 Perceive a UV-B Signal?. Xiaojing Yang, et al. Photochem Photobiol. ;91(5):993-1003. PMC4560659, F2
Automatic matches of the figure's words to Homo sapiens gene names (unchecked): COP1

Caption: UVR8-mediated light signaling pathway in Arabidopsis. UV-B signaling begins with light-induced dimer dissociation. Monomeric UVR8 directly interacts with E3 ubiquitin ligase COP1 to regulate transcription of genes involved in UV-B responses. In contrast to phytochromes (PHYs) and cryptochromes (CRYs), UVR8 acts as a positive regulator of the COP1 functions. RUP1/RUP2 are proteins that facilitate re-dimerization of UVR8.
